MAM3 (SGD:S000005421)
GO-CAM causal activity model. Organism: Saccharomyces cerevisiae S288C.

Annotated activities:
- MAM3 has no recorded molecular function [GO_REF:0000015]
- MAM3 acts in mitochondrion organization [PMID 10628851]
- MAM3 acts in intracellular manganese ion homeostasis [PMID 15498024]
Other statements:
- MAM3 (located in endoplasmic reticulum) [PMID 26928762]
- MAM3 (located in fungal-type vacuole membrane) [PMID 14562095]